Organism: Mycobacterium sp. (strain JLS)

Sub-pathway: L-homocysteine from S-adenosyl-L-homocysteine
Step 1 of 1: Adenosylhomocysteinase, gene ahcY (Mjls_1372), UniProt A3PW97, EC 3.13.2.1
  S-adenosyl-L-homocysteine + H2O = L-homocysteine + adenosine [RHEA:21708]
  Cofactors: NAD(+)
  Location: Cytoplasm
  Evidence for the pathway: by sequence model

Pathway: L-homocysteine biosynthesis (amino-acid biosynthesis) in Mycobacterium sp. (strain JLS).
